A compound

Properties
  Formula: C3H7NO6S
  Exact mass: 184.9994
  Mol weight: 185.16

Reactions
  this compound + H2O <=> Pyruvate + Ammonia + Sulfate (R00532, EC 4.3.1.10)

This compound is L-Serine O-sulfate.
KEGG compound C02703

Cross-references
  PubChem: 5666
  ChEBI: 15829
  PDB-CCD: OSE[PDBj]
  J-GLOBAL: J367.006F
